Pathway: L-proline biosynthesis
Organism: Escherichia coli O17:K52:H18 (strain UMN026 / ExPEC)

Class: Amino-acid biosynthesis

Sub-pathway: L-glutamate 5-semialdehyde from L-glutamate
Step 1 of 2: Glutamate 5-kinase, gene proB (ECUMN_0308), UniProt B7N8H3, EC 2.7.2.11
  L-glutamate + ATP = L-glutamyl 5-phosphate + ADP [RHEA:14877]
  Location: Cytoplasm
  Function: Catalyzes the transfer of a phosphate group to glutamate to form L-glutamate 5-phosphate.
  Evidence for the pathway: by sequence model
Step 2 of 2: Gamma-glutamyl phosphate reductase, gene proA (ECUMN_0309), UniProt B7N8H4, EC 1.2.1.41
  L-glutamate 5-semialdehyde + phosphate + NADP(+) = L-glutamyl 5-phosphate + NADPH + H(+) [RHEA:19541]
  Location: Cytoplasm
  Evidence for the pathway: by sequence model
